RHEA:29239: uracil(in) + H(+)(in) = uracil(out) + H(+)(out)

Left side:
- uracil (inside): CHEBI:17568; formula C4H4N2O2, charge 0; SMILES O=c1cc[nH]c(=O)[nH]1
- H(+) [hydron] (inside): CHEBI:15378; formula H, charge 1; SMILES [H+]
Right side:
- uracil (outside): CHEBI:17568; formula C4H4N2O2, charge 0; SMILES O=c1cc[nH]c(=O)[nH]1
- H(+) [hydron] (outside): CHEBI:15378; formula H, charge 1; SMILES [H+]
Reaction SMILES (left to right): O=C1C=CNC(=O)N1.[H+]>>O=C1C=CNC(=O)N1.[H+]
Status: approved, transport across a membrane, chemically balanced.
Cross-references: EcoCyc TRANS-RXN-132; MetaCyc TRANS-RXN-132

Enzymes curated in Swiss-Prot (4 proteins, 4 organisms):
- Escherichia coli (strain K12): uraA, Uracil permease (P0AGM7; physiological direction right-to-left; experimental; PMID:21423164)
- Escherichia coli O157:H7: uraA, Uracil permease (P0AGM8; physiological direction right-to-left; by similarity)
- Haemophilus influenzae (strain ATCC 51907 / DSM 11121 / KW20 / Rd): uraA, Probable uracil permease (P45117; physiological direction right-to-left; by similarity)
- Pasteurella multocida (strain Pm70): uraA, Probable uracil permease (Q9CPL9; physiological direction right-to-left; by similarity)

Literature: PMID:21423164
